RHEA:27329: FAD-dependent urate hydroxylase

Enzyme classification: EC 1.14.13.113, FAD-dependent urate hydroxylase
Equation: urate + NADH + O2 + H(+) = 5-hydroxyisourate + NAD(+) + H2O
Left side:
- urate [7,9-dihydro-1H-purine-2,6,8(3H)-trione]: CHEBI:17775; formula C5H4N4O3, charge 0; SMILES O=c1[nH]c(=O)c2[nH]c(=O)[nH]c2[nH]1
- NADH [NADH(2−)]: CHEBI:57945; formula C21H27N7O14P2, charge -2; SMILES NC(=O)C1=CN([C@@H]2O[C@H](COP(=O)([O-])OP(=O)([O-])OC[C@H]3O[C@@H](n4cnc5c(N)ncnc54)[C@H](O)[C@@H]3O)[C@@H](O)[C@H]2O)C=CC1
- O2 [dioxygen]: CHEBI:15379; formula O2, charge 0; SMILES O=O
- H(+) [hydron]: CHEBI:15378; formula H, charge 1; SMILES [H+]
Right side:
- 5-hydroxyisourate [5-hydroxyisouric acid]: CHEBI:18072; formula C5H4N4O4, charge 0; SMILES O=C1N=C2NC(=O)NC2(O)C(=O)N1
- NAD(+) [NAD(1−)]: CHEBI:57540; formula C21H26N7O14P2, charge -1; SMILES NC(=O)c1ccc[n+]([C@@H]2O[C@H](COP(=O)([O-])OP(=O)([O-])OC[C@H]3O[C@@H](n4cnc5c(N)ncnc54)[C@H](O)[C@@H]3O)[C@@H](O)[C@H]2O)c1
- H2O [water]: CHEBI:15377; formula H2O, charge 0; SMILES O
Reaction SMILES (left to right): O=C1NC(=O)C2=C(N1)NC(=O)N2.NC(=O)C1=CN([C@@H]2O[C@H](COP(=O)([O-])OP(=O)([O-])OC[C@H]3O[C@@H](N4C=NC5=C4N=CN=C5N)[C@H](O)[C@@H]3O)[C@@H](O)[C@H]2O)C=CC1.O=O.[H+]>>O=C1/N=C2/NC(=O)NC2(O)C(=O)N1.NC(=O)C1=CC=C[N+]([C@@H]2O[C@H](COP(=O)([O-])OP(=O)([O-])OC[C@H]3O[C@@H](N4C=NC5=C4N=CN=C5N)[C@H](O)[C@@H]3O)[C@@H](O)[C@H]2O)=C1.[H]O[H]
Status: approved, chemically balanced.
Gene Ontology function: GO:0102099 FAD-dependent urate hydroxylase activity
Cross-references: MetaCyc RXN-11186; KEGG R09514

Enzymes curated in Swiss-Prot (6 proteins, 6 organisms):
- Acinetobacter baylyi (strain ATCC 33305 / BD413 / ADP1): hpxO, FAD-dependent urate hydroxylase (Q6F6Y2; experimental; PMID:23760935)
- Klebsiella pneumoniae subsp. pneumoniae (strain ATCC 700721 / MGH 78578): hpxO, FAD-dependent urate hydroxylase (A6T923; experimental; PMID:19260710)
- Mycolicibacterium vanbaalenii (strain DSM 7251 / JCM 13017 / BCRC 16820 / KCTC 9966 / NRRL B-24157 / PYR-1) (Mycobacterium vanbaalenii): hpxO, FAD-dependent urate hydroxylase (A1TFU9; experimental; PMID:23760935)
- Xanthomonas campestris pv. campestris (strain ATCC 33913 / DSM 3586 / NCPPB 528 / LMG 568 / P 25): hpyO, FAD-dependent urate hydroxylase (Q8PDQ6; experimental; PMID:23760935)
- Klebsiella oxytoca: hpxO, FAD-dependent urate hydroxylase (B5B0J6; by similarity)
- Klebsiella pneumoniae: hpxO, FAD-dependent urate hydroxylase (B6D1N4; by similarity)

Literature: PMID:23760935, PMID:19260710
